delta-hemolysin
KEGG ortholog K11039
Symbol: hld

## Pathways
  Quorum sensing (map02024)

## Functional classification
  KEGG Orthology (KO) > Brite Hierarchies > Protein families: signaling and cellular processes > Bacterial toxins
  Bacterial toxins > Type II toxins: Membrane damaging toxins > Pore-forming toxins, Other

## References
  Raghunathan G et al. Models of delta-hemolysin membrane channels and crystal structures. Proteins 8:213-25 (1990) PMID:2281085
